ATP + NAD+ <=> 3'-Keto-3'-deoxy-ATP + NADH + H+
KEGG reaction R05668

[Equation]
ATP + NAD+ <=> 3'-Keto-3'-deoxy-ATP + NADH + H+

[Compounds]
ATP (C00002, C10H16N5O13P3)
NAD+ (C00003, C21H28N7O14P2)
NADH (C00004, C21H29N7O14P2)
H+ (C00080, H)
3'-Keto-3'-deoxy-ATP (C07024, C10H14N5O13P3)

[Substrate-product pairs]
NAD+ / NADH (RC00001)
ATP / 3'-Keto-3'-deoxy-ATP (RC00182)

[Pathways]
Biosynthesis of various antibiotics (map00998)
Metabolic pathways (map01100)
Biosynthesis of secondary metabolites (map01110)

[Modules]
Puromycin biosynthesis, ATP => puromycin (M00889)

[Enzymes]
(EC 1.-.-.-)

[Orthologs]
puromycin biosynthesis protein Pur10 (pur10, K12628)

[Comment]
Pur10, putative oxidoreductase
Ref.1. The Journal of Biological chemistry; vol.271, No.3, Jan 19,
pp.1579-1590, 1996
